All-tRNAs (cpd22348) in ModelSEED biochemistry

Synonyms: a transfer RNA

MetaCyc All-tRNAs

Formed in:
- H2O + tRNA-precursors <=> All-tRNAs + Ribonucleotides (rxn42068, EC 3.1.26.7)
- H2O + tRNA-precursors <=> All-tRNAs + Nucleoside-Monophosphates (rxn46262)
Consumed in:
- All-tRNAs <=> tRNA-Dihydrouridines (rxn25986)